LDB2
Organism: Homo sapiens
Identifier: O43679
Protein name: LIM domain-binding protein 2

Regulation collected from pathway and interaction resources:
- RLIM (E3 ubiquitin-protein ligase RLIM) inhibits LDB2 [DOMINO, HPRD, SIGNOR, SPIKE; PMID 11882901, 10431247]
- FOXP3 (Forkhead box protein P3) regulates transcription of LDB2 [HTRIdb; PMID 20554955]
- Binding partners, no direction known: LMO3 [DIP, HINT, HuRI; PMID 18330356]; LMO4 [DIP, HINT, HPRD, HuRI, IntAct, Lit-BM-17, SPIKE; PMID 11751867, 18330356, 15231748, 20211142, 32296183]; SSBP3 [DIP, HINT; PMID 18330356]; TSNAX [DIP, HINT, HuRI, IntAct; PMID 18330356, 32296183]

Intercellular roles and location: intracellular